Pathway: acetyl-CoA biosynthesis
Organism: Staphylococcus epidermidis (strain ATCC 35984 / DSM 28319 / BCRC 17069 / CCUG 31568 / BM 3577 / RP62A)

Class: Metabolic intermediate biosynthesis

Sub-pathway: acetyl-CoA from acetate
Step 1 of 2: Acetate kinase, gene ackA (SERP1275), UniProt Q5HNJ4, EC 2.7.2.1
  acetate + ATP = acetyl phosphate + ADP [RHEA:11352]
  Cofactors: Mg(2+), Mn(2+)
  Location: Cytoplasm
  Evidence for the pathway: by sequence model
Step 2 of 2: Phosphate acetyltransferase, gene pta (SERP0236), UniProt Q5HRF7, EC 2.3.1.8
  acetyl-CoA + phosphate = acetyl phosphate + CoA [RHEA:19521]
  Location: Cytoplasm
